Reaction: UDP + H(+) + daphnin = UDP-alpha-D-glucose + 7,8-dihydroxycoumarin
Mass and charge balanced.
Compounds:
- UDP (MNXM1102128; chebi:58223), C9H11N2O12P2, charge -3, SMILES O=C1C=CN([C@@H]2O[C@H](COP(=O)([O-])OP(=O)([O-])[O-])[C@@H](O)[C@H]2O)C(=O)N1
- H(+) (MNXM1; mnx:PROTON), H, charge 1, SMILES [H+]
- daphnin (MNXM4561; chebi:17989), C15H16O9, charge 0, SMILES O=C1C=CC2=CC=C(O[C@@H]3O[C@H](CO)[C@@H](O)[C@H](O)[C@H]3O)C(O)=C2O1
- UDP-alpha-D-glucose (MNXM1364019; chebi:58885), C15H22N2O17P2, charge -2, SMILES O=C1C=CN([C@@H]2O[C@H](COP(=O)([O-])OP(=O)([O-])O[C@H]3O[C@H](CO)[C@@H](O)[C@H](O)[C@H]3O)[C@@H](O)[C@H]2O)C(=O)N1
- 7,8-dihydroxycoumarin (MNXM4422; chebi:17313), C9H6O4, charge 0, SMILES O=C1C=CC2=CC=C(O)C(O)=C2O1

The same reaction in each source database:
- KEGG: UDP-glucose + 7,8-Dihydroxycoumarin <=> UDP + Daphnin
- MetaCyc: UDP-alpha-D-glucose + daphnetin => H+ + daphnin + UDP
- Rhea: 7,8-dihydroxycoumarin + UDP-alpha-D-glucose = daphnin + UDP + H(+)
- ModelSEED: UDP-glucose + Daphnetin = UDP + Daphnin
- ModelSEED: Daphnetin + UDP-GLUCOSE = UDP + Daphnin

Names: UDPglucose:7,8-dihydroxycoumarin 7-O-beta-D-glucosyltransferase; R03548; UDP-glucose:7,8-dihydroxycoumarin 7-O-beta-D-glucosyltransferase; UDP-glucose:o-dihydroxycoumarin glucosyltransferase; o-dihydroxycoumarin 7-O-glucosyltransferase; uridine diphosphoglucose-o-dihydroxycoumarin 7-O-glucosyltransferase; 2.4.1.104-RXN.c
EC numbers: 2.4.1.104 (o-dihydroxycoumarin 7-O-glucosyltransferase)
Source identifiers: KEGG R03548, MetaCyc 2.4.1.104-RXN, Rhea 14325, ModelSEED rxn02531, ModelSEED rxn17494
MetaNetX MNXR152042
